Organism: Homo sapiens

Regulation collected from pathway and interaction resources:
1. SIAH1 (E3 ubiquitin-protein ligase SIAH1) inhibits [this gene product] [HINT, HPRD, LMPID, Lit-BM-17, SIGNOR, SPIKE; PMID 15163637, 23208506, 16189514, 16713569]
2. E2F4 (Transcription factor E2F4) regulates transcription of [this gene product] [HTRIdb; PMID 17531812]
3. Binding partners, no direction known: BAHD1 [HPRD, IntAct, SPIKE; PMID 16189514, 25416956]; CCDC33 [HPRD, SPIKE; PMID 16189514, 17145710]; HNRNPK [HPRD, HuRI, SPIKE; PMID 16189514, 16713569]; KHDRBS1 [HINT, HPRD, IntAct; PMID 10749975, 16474851, 33961781, 22365833, 31413325]; KHDRBS2 [HINT, HPRD, HuRI, IntAct, SPIKE; PMID 33961781, 34133714, 16189514, 32296183]; [this gene product] [HINT, HPRD; PMID 10749975, 11118435, 26758068]; LNX1 [HPRD, SPIKE; PMID 16189514, 16713569]; NUDT18 [HPRD, SPIKE; PMID 16189514, 17145710]; PRMT1 [HPRD, SPIKE; PMID 12529443, 16713569]; PRPF31 [HINT, IntAct; PMID 25910212, 25416956]; PRR3 [HuRI, IntAct; PMID 32296183]; PSMF1 [HPRD, SPIKE; PMID 16189514, 16713569]; RBM7 [HPRD, SPIKE; PMID 16189514]; RBMX [HINT, HPRD, HuRI, IntAct, SPIKE; PMID 34133714, 16189514, 32296183]; SGSM2 [HPRD, SPIKE; PMID 16169070]; YTHDC1 [HPRD, HuRI, IntAct; PMID 11118435, 25416956, 32296183]; ZNF408 [HPRD, HuRI, IntAct, SPIKE; PMID 16189514, 32296183]

Intercellular roles and location: intracellular

Target: KHDRBS3
Identifier: O75525
Protein name: KH domain-containing, RNA-binding, signal transduction-associated protein 3